Purine nucleotide biosynthesis in Actinobacillus pleuropneumoniae serotype 5b (strain L20)

Class: Purine metabolism

Regulator: HTH-type transcriptional repressor PurR, gene purR (APL_0819), UniProt A3N0H9
  Function: Is the main repressor of the genes involved in the de novo synthesis of purine nucleotides, regulating purB, purC, purEK, purF, purHD, purL, purMN and guaBA expression. PurR is allosterically activated to bind its cognate DNA by binding the purine corepressors, hypoxanthine or guanine, thereby effecting transcription repression.
